Organism: Anaeromyxobacter dehalogenans (strain ATCC BAA-258 / DSM 21875 / 2CP-1)

Sub-pathway: S-adenosyl-L-methionine from L-methionine
Step 1 of 1: S-adenosylmethionine synthase, gene metK (A2cp1_0172), UniProt B8J8T3, EC 2.5.1.6
  L-methionine + ATP + H2O = S-adenosyl-L-methionine + phosphate + diphosphate [RHEA:21080]
  Cofactors: Mg(2+), K(+)
  Location: Cytoplasm
  Evidence for the pathway: by sequence model

Pathway: S-adenosyl-L-methionine biosynthesis (amino-acid biosynthesis) in Anaeromyxobacter dehalogenans (strain ATCC BAA-258 / DSM 21875 / 2CP-1).
